Relations of Homo sapiens UBTF in PhosphoSitePlus, through Pathway Commons

UBTF has its phosphorylation controlled by PRKCI [PMID 18669648, 19276368, 20068231, 21712546, 23312004, 24719451 and 3 more].